A drug group

Class:
  Cardiovascular agent
  DG01503  Xanthine dehydrogenase inhibitor
  Musculo-skeletal system agent
  DG03130  Xanthin oxidase inhibitor
  Metabolizing enzyme inhibitor
  DG01634  CYP1A2 inhibitor

Name of this drug group: Allopurinol
KEGG drug group DG00779

Members:
  D00224  Allopurinol (JP18/USP/INN)  <JP/US>
  D07564  Allopurinol sodium  <US>

Comment:
  ATC code: M04AA01
